Module: Inositol phosphate metabolism, Ins(1,3,4,5)P4 => Ins(1,3,4)P3 => myo-inositol
KEGG module M00131
Type: Pathway module

Reaction steps
1) 1D-myo-Inositol 1,3,4,5-tetrakisphosphate => 1D-myo-Inositol 1,3,4-trisphosphate. 1D-myo-Inositol 1,3,4,5-tetrakisphosphate + H2O <=> 1D-myo-Inositol 1,3,4-trisphosphate + Orthophosphate (R03430, EC 3.1.3.56); catalysed by inositol polyphosphate 5-phosphatase INPP5A (INPP5A, K01106). Genes: human INPP5J, INPP5A, INPP5K.
2) 1D-myo-Inositol 1,3,4-trisphosphate => D-myo-Inositol 3,4-bisphosphate. 1D-myo-Inositol 1,3,4-trisphosphate + H2O <=> D-myo-Inositol 3,4-bisphosphate + Orthophosphate (R03427, EC 3.1.3.57); catalysed by inositol polyphosphate 1-phosphatase (INPP1, K01107). Genes: human INPP1.
3) D-myo-Inositol 3,4-bisphosphate => 1D-myo-Inositol 3-phosphate. D-myo-Inositol 3,4-bisphosphate + H2O <=> 1D-myo-Inositol 3-phosphate + Orthophosphate (R04372, EC 3.1.3.66); catalysed by inositol polyphosphate-4-phosphatase (INPP4, K01109). Genes: human INPP4A, INPP4B.
4) 1D-myo-Inositol 3-phosphate => myo-Inositol. 1D-myo-Inositol 3-phosphate + H2O <=> myo-Inositol + Orthophosphate (R01187, EC 3.1.3.25); catalysed by myo-inositol-1(or 4)-monophosphatase (IMPA, suhB, K01092). Genes: human IMPA1, IMPA2; budding yeast INM2, INM1; Arabidopsis IMPL1; E. coli suhB.

Required orthologs, block by block
1) inositol polyphosphate 5-phosphatase INPP5A (INPP5A, K01106)
2) inositol polyphosphate 1-phosphatase (INPP1, K01107)
3) inositol polyphosphate-4-phosphatase (INPP4, K01109)
4) myo-inositol-1(or 4)-monophosphatase (IMPA, suhB, K01092)

Logical definition
K01106 K01107 K01109 K01092

Pathways
* Inositol phosphate metabolism (map00562)
* Metabolic pathways (map01100)
